FnrN regulon
Magnetospirillum magneticum AMB-1, RegPrecise 3

Biological process: Oxidative stress response; Nitrogen fixation
Effector: Oxygen
Regulator family: CRP
Regulator locus tag: amb4369
Regulog: FnrN - Rhodospirillales
Regulator type: Transcription factor
Regulation mode: activator (repressor)
Size: 1 genes in 1 operons
Method: comparative genomics reconstruction; positions are relative to the first gene's start codon

Regulated operons:
Operon cycA
  Site: GACTTGACCTTGCTCAATGC at -78 (score 5.9)
  cycA (amb0883): Cytochrome c4 precursor
